A compound

Properties:
- Formula: C16H28N2O4. H3PO4
- Exact mass: 410.1818
- Mol weight: 410.40

Name of this compound: Oseltamivir phosphate
KEGG compound C08093

Comment:
- Same as: D00900

Cross-references:
- CAS: 204255-11-8
- PubChem: 10293
- NIKKAJI: J1.625.805I
